Curated chemical-gene interactions, Comparative Toxicogenomics Database
Organism: Coturnix japonica

Effects on cell and tissue processes:
- [decamethrin affects creatinine metabolic process] which results in increased abundance of the compound, in Serum (PMID 34216712)

Compound: Creatinine (MeSH D003404)
